# Apob, apolipoprotein B (Rattus norvegicus)

Lipid-related gene in the LIPID MAPS Proteome Database (LMP012645). Gene ID 54225. UniProt Q7TMA5.

Synonyms: Aa1064; Ac1-060; ApoB-48; ApoB-100; Apo B-100;
Map Location: 6q14
Summary: This gene product is the main apolipoprotein of chylomicrons and low density lipoproteins. It occurs in plasma as two main isoforms, apoB-L and apoB-H. Unlike the apoB-48 and apoB-100 structural equivalents in human, which are synthesized exclusively in the gut and liver, respectively, the rat apoBL isoform is also found in rat liver. The intestinal and the hepatic forms of apoB are encoded by a single gene from a single, very long mRNA. The two isoforms share a common N-terminal sequence. The shorter apoB-L protein is produced after RNA editing of the apoB-H transcript at residue 2180 (CAA->UAA), resulting in the creation of a stop codon, and early translation termination. [provided by RefSeq, Jul 2008]
Function: Apolipoprotein B is a major protein constituent of chylomicrons (apo B-48), LDL (apo B-100) and VLDL (apo B-100). Apo B-100 functions as a recognition signal for the cellular binding and internalization of LDL particles by the apoB/E receptor
Ptm: Palmitoylated; structural requirement for proper assembly of the hydrophobic core of the lipoprotein particle
Similarity: Contains 1 vitellogenin domain. {ECO:0000255 PROSITE- ProRule:PRU00557}.
Subcellular Location: Cytoplasm . Secreted .
Subunit: Interacts with PCSK9
Tissue Specificity: Detected in intestine and liver (at protein level)
KEGG pathways: Fat digestion and absorption; Vitamin digestion and absorption
Reactome pathways: Binding and Uptake of Ligands by Scavenger Receptors; Cell surface interactions at the vascular wall; Chylomicron-mediated lipid transport; Disease; Diseases associated with visual transduction; Hemostasis; LDL-mediated lipid transport; Lipid digestion, mobilization, and transport; Lipoprotein metabolism; Metabolism; Metabolism of lipids and lipoproteins; Platelet homeostasis; Platelet sensitization by LDL; Retinoid metabolism and transport; Scavenging by Class A Receptors; Scavenging by Class B Receptors; Scavenging by Class F Receptors; Scavenging by Class H Receptors; Signal Transduction; Visual phototransduction
GO function: cholesterol transporter activity (IEA); heparin binding (IEA); lipid binding (IMP); phospholipid binding (IEA)
GO process: artery morphogenesis (IEA); cellular response to prostaglandin stimulus (IEP); cellular response to tumor necrosis factor (IEP); cholesterol efflux (IEA); cholesterol homeostasis (IEA); cholesterol metabolic process (IEA); fertilization (IEA); in utero embryonic development (IEA); lipid metabolic process (IDA); lipoprotein biosynthetic process (IEA); lipoprotein catabolic process (IEA); lipoprotein transport (IEA); low-density lipoprotein particle clearance (IEA); low-density lipoprotein particle remodeling (IEA); nervous system development (IEA); positive regulation of cholesterol storage (IEA); positive regulation of macrophage derived foam cell differentiation (IEA); post-embryonic development (IEA); regulation of cholesterol biosynthetic process (IEA); response to carbohydrate (IDA); response to lipopolysaccharide (IEP); response to organic substance (IEP); response to selenium ion (IEP); response to virus (IEA); spermatogenesis (IEA); sperm motility (IEA); triglyceride catabolic process (IMP); triglyceride mobilization (IEA)
GO component: actin cytoskeleton (IEA); cytoplasm (ISS); endoplasmic reticulum (IEA); extracellular space (IDA); Golgi apparatus (IEA); intermediate-density lipoprotein particle (IEA); intracellular membrane-bounded organelle (IDA); low-density lipoprotein particle (IEA); mature chylomicron (IEA); plasma membrane (IEA); very-low-density lipoprotein particle (IDA); vesicle lumen (IDA); vesicle membrane (IDA)
Domains: Apolipoprotein B100 C-terminal; Cyclin, N-terminal; Cyclin-like; Lipid transport protein, N-terminal; Lipid transport protein, beta-sheet shell; Lipid transport, open beta-sheet; Vitellinogen, beta-sheet N-terminal; Vitellinogen, open beta-sheet; Vitellinogen, open beta-sheet, subdomain 1; Vitellinogen, open beta-sheet, subdomain 2; Vitellinogen, superhelical